Caption: Tao-1 directly phosphorylates Hpo at T195 in the kinase activation loop, leading to the activation of Wts and inhibition of Yki, which remains cytoplasmic when phosphorylated. In the absence of HSW pathway activity, Yki translocates to the nucleus to promote transcription of target genes that promote growth and inhibit cell death. Genetic and biochemical experiments position Tao-1 upstream of Hpo and suggest that Mer and Ex function through Tao-1 to activate HSW signaling. Kibra, Mer and Ex can form a protein complex and promote HSW activation, but it remains unclear if Kibra functions upstream or in parallel to Tao-1.
Paper: Tao-1 Phosphorylates Hippo/MST kinases to Regulate the Hippo-Salvador-Warts Tumor Suppressor Pathway. Julian C. Boggiano, et al. Dev Cell. ;21(5):888-895. PMC3217187, F6
Pathway figure: Tao-1 Phosphorylates Hippo/MST kinases to Regulate the Hippo-Salvador-Warts Tumor Suppressor Pathway
